Regulon: HrcA regulon
Species: Prochlorococcus marinus str. MIT 9313
Database: RegPrecise 3
Biological process: Heat shock response
Effector: Heat shock
Regulator family: HrcA
Regulator locus tag: PMT2026
Regulog: HrcA - Cyanobacteria
Regulator type: Transcription factor
Regulation mode: repressor
Size: 2 genes in 1 operons
Method: comparative genomics reconstruction; positions are relative to the first gene's start codon

Regulated operons:
Operon groES-groEL
  Site: TTGGCACTC-(9)-GAGTGCTAC at -81 (score 9.2)
  groES (PMT1450): Heat shock protein 60 family co-chaperone GroES
  groEL (PMT1449): Heat shock protein 60 family chaperone GroEL
